MNXR129925: 20alpha-hydroxysteroid dehydrogenase

Reaction: 2-Hydroxycyclohexa-3,5-diene-1-one (MNXM163654) + H(+) (MNXM1) + NADPH (MNXM738702) = cyclohexa-3,5-diene-1,2-diol (MNXM48130) + NADP(+) (MNXM5)
Mass and charge balanced.
Compounds:
- 2-Hydroxycyclohexa-3,5-diene-1-one (MNXM163654; sabiorkM:25598), C6H6O2, charge 0, SMILES O=C1C=CC=CC1O
- H(+) (MNXM1; mnx:PROTON), H, charge 1, SMILES [H+]
- NADPH (MNXM738702; chebi:57783), C21H26N7O17P3, charge -4, SMILES NC(=O)C1=CN([C@@H]2O[C@H](COP(=O)([O-])OP(=O)([O-])OC[C@H]3O[C@@H](N4C=NC5=C4N=CN=C5N)[C@H](OP(=O)([O-])[O-])[C@@H]3O)[C@@H](O)[C@H]2O)C=CC1
- cyclohexa-3,5-diene-1,2-diol (MNXM48130; chebi:18887), C6H8O2, charge 0, SMILES OC1C=CC=CC1O
- NADP(+) (MNXM5; chebi:58349), C21H25N7O17P3, charge -3, SMILES NC(=O)C1=CC=C[N+]([C@@H]2O[C@H](COP(=O)([O-])OP(=O)([O-])OC[C@H]3O[C@@H](N4C=NC5=C4N=CN=C5N)[C@H](OP(=O)([O-])[O-])[C@@H]3O)[C@@H](O)[C@H]2O)=C1
EC numbers: 1.1.1.149 (20alpha-hydroxysteroid dehydrogenase); 1.1.1.213 (3alpha-hydroxysteroid dehydrogenase (Re-specific)); 1.1.1.50 (3alpha-hydroxysteroid 3-dehydrogenase (Si-specific))

The same reaction in each source database:
- SABIO-RK 10660: NADP+ + Benzene dihydrodiol = H+ + NADPH + 2-Hydroxycyclohexa-3,5-diene-1-one
